Enzyme class EC 2.7.6.-: Transferases > Transferring phosphorus-containing groups > Diphosphotransferases

Members:

- EC 2.7.6.1: ribose-phosphate diphosphokinase. D-ribose 5-phosphate + ATP = 5-phospho-alpha-D-ribose 1-diphosphate + AMP + H(+)
- EC 2.7.6.2: thiamine diphosphokinase. thiamine + ATP = thiamine diphosphate + AMP + H(+)
- EC 2.7.6.3: 2-amino-4-hydroxy-6-hydroxymethyldihydropteridine diphosphokinase. 6-hydroxymethyl-7,8-dihydropterin + ATP = (7,8-dihydropterin-6-yl)methyl diphosphate + AMP + H(+)
- EC 2.7.6.4: nucleotide diphosphokinase. a nucleoside 5'-phosphate + ATP = a 5'-phosphonucleoside 3'-diphosphate + AMP + H(+)
- EC 2.7.6.5: GTP diphosphokinase. GTP + ATP = guanosine 3'-diphosphate 5'-triphosphate + AMP
